MNXR138864: Thiamine transport in via proton antiport

Reaction: PMF [side 1] + thiamine [side 2] = PMF [side 2] + thiamine [side 1]
Mass and charge balanced. Transport between compartments.
Compounds:
- PMF (MNXM01; mnx:PMF), H, charge 1, SMILES [H+]
- thiamine (MNXM730135; chebi:18385), C12H17N4OS, charge 1, SMILES CC1=NC=C(C[N+]2=CSC(CCO)=C2C)C(N)=N1

The same reaction in each source database:
- BiGG THMt3 (Thiamine transport in via proton antiport): Thiamin [cytosol] + H+ [extracellular] = H+ [cytosol] + Thiamin [extracellular]
- Rhea 71271: thiamine(out) + H(+)(in) = thiamine(in) + H(+)(out)
- VMH THMt3: h [cytosol] + Thiamin [extracellular] => h [extracellular] + Thiamin [cytosol]
- VMH THMt3pp: h [cytosol] + Thiamin [periplasm] => h [periplasm] + Thiamin [cytosol]
